Ligand: RAP
Organism: Homo sapiens

Receptors in cell-cell communication lists:
LRP1 (Prolow-density lipoprotein receptor-related protein 1): listed by LRdb; PMID 27956551